# RhaR regulon

Organism: Chloroflexus sp. Y-400-fl
Source: RegPrecise 3
Regulator type: Transcription factor
Regulation mode: repressor
Size: 9 genes in 1 operons
Method: comparative genomics reconstruction; positions are relative to the first gene's start codon

Regulated operons:
- rhaR-rhaG-rhaH-rhaJ-rhaF-rhaM-rhaA-rhaEW-rhaB. Sites: TCGTAA-(4)-TCGTAA at -91 (score 6.8); TCGTAA-(4)-TTGACA at -81 (score 6.5); TTGACA-(4)-TTGAAA at -71 (score 6.7). Genes: rhaR (Chy400_2467): Transcriptional regulator of rhamnose utilization, DeoR family; rhaG (Chy400_2466): L-rhamnose ABC transporter, duplicated ATP-binding component; rhaH (Chy400_2465): L-rhamnose ABC transporter, permease component 1; rhaJ (Chy400_2464): L-rhamnose ABC transporter, permease component 2; rhaF (Chy400_2463): L-rhamnose ABC transporter, duplicated periplasmic rhamnose-binding protein; rhaM (Chy400_2462): L-rhamnose mutarotase; rhaA (Chy400_2461): L-rhamnose isomerase (EC 5.3.1.14); rhaEW (Chy400_2460): Rhamnulose-1-phosphate aldolase (EC 4.1.2.19) / lactaldehyde dehydrogenase (EC 1.2.1.22); rhaB (Chy400_2459): Rhamnulokinase (EC 2.7.1.5).

Biological process: Rhamnose utilization
Effector: Rhamnose
Regulator family: DeoR
Regulator locus tag: Chy400_2467
Regulog: RhaR - Chloroflexia
